Hydrogen sulfide biosynthesis in Aliivibrio salmonicida (strain LFI1238) (Vibrio salmonicida (strain LFI1238))

Class: Sulfur metabolism

Sub-pathway: sulfite from sulfate
Step 1 of 3: Sulfate adenylyltransferase subunit 2, gene cysD (VSAL_I0420), UniProt B6ELP2, EC 2.7.7.4
  sulfate + ATP + H(+) = adenosine 5'-phosphosulfate + diphosphate [RHEA:18133]
  Evidence for the pathway: by sequence model
Step 1 of 3: Sulfate adenylyltransferase subunit 1, gene cysN (VSAL_I0421), UniProt B6ELP3, EC 2.7.7.4
  sulfate + ATP + H(+) = adenosine 5'-phosphosulfate + diphosphate [RHEA:18133]
  Evidence for the pathway: by sequence model
Step 3 of 3: Phosphoadenosine 5'-phosphosulfate reductase, gene cysH (VSAL_I0404), UniProt B6ELM6, EC 1.8.4.8
  [thioredoxin]-disulfide + sulfite + adenosine 3',5'-bisphosphate + 2 H(+) = [thioredoxin]-dithiol + 3'-phosphoadenylyl sulfate [RHEA:11724]
  Location: Cytoplasm
  Function: Catalyzes the formation of sulfite from phosphoadenosine 5'-phosphosulfate (PAPS) using thioredoxin as an electron donor.
  Evidence for the pathway: by sequence model

Sub-pathway: hydrogen sulfide from sulfite (NADPH route)
Step 1 of 1: Sulfite reductase [NADPH] hemoprotein beta-component, gene cysI (VSAL_I0403), UniProt B6ELM5, EC 1.8.1.2
  hydrogen sulfide + 3 NADP(+) + 3 H2O = sulfite + 3 NADPH + 4 H(+) [RHEA:13801]
  Cofactors: siroheme, [4Fe-4S] cluster
  Evidence for the pathway: by sequence model
